Kinase or kinase group: Lck (lck proto-oncogene, Src family tyrosine kinase)
Species: Mus musculus
Database: Phospho.ELM

Substrates and sites (4):
- Ctla4 (cytotoxic T-lymphocyte-associated protein 4): Y201 KKRSPLTTGVYVKMPPTEPEC; Y218 EPECEKQFQPYFIPIN; PMID 9973379
- Pecam1 (platelet/endothelial cell adhesion molecule 1): Y679 NKDPQNMDVEYTEVEVSSLEP; PMID 9624175
- Prkcd (protein kinase C, delta): Y311 KLDTTESVGIYQGFEKKPEVS; PMID 11381116
- Vav1 (vav guanine nucleotide exchange factor 1): Y142 EDSALNDEDIYSGLSDQIDDT; Y160 DDTAEEDEDLYDCVENEEAEG; Y174 ENEEAEGDEIYEDLMRLESVP; PMID 10669745
